Pathway figure: Synthesis Pathway of Compounds 1 and 2
Paper: PMC9330109
